MNXR142660: R group artificial flux

Reaction: 8 (2E)-octadecenoyl-CoA (MNXM1104783) [side 1] + 8 FADH2 (MNXM1105762) [side 2] + CoA (MNXM727276) [side 2] = 8 FAD (MNXM1364149) [side 2] + 9 R group 4 Coenzyme A (MNXM162708) [side 1]
Not balanced or not checked. Transport between compartments.
Compounds:
- (2E)-octadecenoyl-CoA (MNXM1104783; chebi:71412), C39H64N7O17P3S, charge -4, SMILES CCCCCCCCCCCCCCC/C=C/C(=O)SCCNC(=O)CCNC(=O)[C@H](O)C(C)(C)COP(=O)([O-])OP(=O)([O-])OC[C@H]1O[C@@H](N2C=NC3=C2N=CN=C3N)[C@H](O)[C@@H]1OP(=O)([O-])[O-]
- FADH2 (MNXM1105762; chebi:58307), C27H33N9O15P2, charge -2, SMILES CC1=CC2=C(C=C1C)N(C[C@H](O)[C@H](O)[C@H](O)COP(=O)([O-])OP(=O)([O-])OC[C@H]1O[C@@H](N3C=NC4=C3N=CN=C4N)[C@H](O)[C@@H]1O)C1=C(N2)C(=O)NC(=O)N1
- CoA (MNXM727276; chebi:57287), C21H32N7O16P3S, charge -4, SMILES CC(C)(COP(=O)([O-])OP(=O)([O-])OC[C@H]1O[C@@H](N2C=NC3=C2N=CN=C3N)[C@H](O)[C@@H]1OP(=O)([O-])[O-])[C@@H](O)C(=O)NCCC(=O)NCCS
- FAD (MNXM1364149; chebi:57692), C27H33N9O15P2, charge 0, SMILES CC1=CC2=C(C=C1C)N(C[C@H](O)[C@H](O)[C@H](O)COP(=O)(O)OP(=O)(O)OC[C@H]1O[C@@H](N3C=NC4=C3N=CN=C4N)[C@H](O)[C@@H]1O)C1=NC(=O)NC(=O)C1=N2
- R group 4 Coenzyme A (MNXM162708; biggM:R4coa_cho)

The same reaction in each source database:
- BiGG ARTFR46_cho (R group artificial flux): Flavin adenine dinucleotide oxidized [mitochondrion] + 1.125 R group 4 Coenzyme A [cytosol] = Trans-Octadec-2-enoyl-CoA [cytosol] + 0.125 Coenzyme A [mitochondrion] + Flavin adenine dinucleotide reduced [mitochondrion]
